Relations between molecules in a Homo sapiens pathway from INOH.
These relations were computed from reaction records, so a cited paper may support only one of the underlying steps. Where INOH names a whole class, such as kinases, every member is listed, tested or not.

- JAK2 changes the state of STAT3 [PMID 7510216, 7512451, 7521688, 7574495, 7722452, 8140422 and 466 more].
- JAK2 controls phosphorylation of MPL [PMID 11750880, 15541651, 16322778]; STAT3 [PMID 7722452, 8626374, 8631962, 8782827, 9038232, 9153303 and 435 more].
- Found in complexes with one another: JAK2, MPL, STAT3 [PMID 10857556, 12039028, 12040185, 15541651, 15752978, 16322778 and 1 more].
- Found in complexes with one another: JAK2, MPL, THPO [PMID 15561601, 16322778].

Genes (4): JAK2, MPL, STAT3, THPO

Pathway: TPO signaling pathway(JAK2 STAT3) ( TPO signaling(JAK2 STAT3) )